Pathway: L-homocysteine biosynthesis
Organism: Flavobacterium psychrophilum (strain ATCC 49511 / DSM 21280 / CIP 103535 / JIP02/86)

Class: Amino-acid biosynthesis

Sub-pathway: L-homocysteine from S-adenosyl-L-homocysteine
Step 1 of 1: Adenosylhomocysteinase, gene ahcY (FP0189), UniProt A6GW32, EC 3.13.2.1
  S-adenosyl-L-homocysteine + H2O = L-homocysteine + adenosine [RHEA:21708]
  Cofactors: NAD(+)
  Location: Cytoplasm
  Function: May play a key role in the regulation of the intracellular concentration of adenosylhomocysteine.
  Evidence for the pathway: by sequence model
